MNXR200400: reaction in the MetaNetX namespace

Reaction: (D-tryptophanyl)adenylate + a tRNATrp = AMP + a D-tryptophanyl-[tRNATrp]
Not balanced or not checked.

The same reaction in each source database:
- MetaCyc RXN-23932: (D-tryptophanyl)adenylate + a tRNATrp => a D-tryptophanyl-[tRNATrp] + AMP + H+
